Organism: Acinetobacter baumannii (strain SDF)

Sub-pathway: lipid IV(A) from (3R)-3-hydroxytetradecanoyl-[acyl-carrier-protein] and UDP-N-acetyl-alpha-D-glucosamine
Step 2 of 6: UDP-3-O-acyl-N-acetylglucosamine deacetylase, gene lpxC (ABSDF3466), UniProt B0VNZ3, EC 3.5.1.108
  a UDP-3-O-[(3R)-3-hydroxyacyl]-N-acetyl-alpha-D-glucosamine + H2O = a UDP-3-O-[(3R)-3-hydroxyacyl]-alpha-D-glucosamine + acetate [RHEA:67816]
  Cofactors: Zn(2+)
  Function: Catalyzes the hydrolysis of UDP-3-O-myristoyl-N-acetylglucosamine to form UDP-3-O-myristoylglucosamine and acetate, the committed step in lipid A biosynthesis.
  Evidence for the pathway: by sequence model

Pathway: lipid IV(A) biosynthesis (glycolipid biosynthesis) in Acinetobacter baumannii (strain SDF).
